Pathway figure: Cancer metabolism as a central driving force of glioma pathogenesis
Paper: Cancer metabolism as a central driving force of glioma pathogenesis. Kenta Masui, et al. Brain Tumor Pathol. ;33(3):161-168. PMC5488809, Figure 3
Possible Homo sapiens genes, matched automatically to the figure's text: ADCY3, ADCY2, ADCY7, ADCY8, ADCY1, ADCY6, ADCY10, ADCY9, ADCY4, ADCY5

Caption: Mutations in the cardinal genes for gliomagenesis including IDH and RTK pathway components are the central force to drive metabolic reprogramming in gliomas. By promoting cancer metabolisms, glioma cells avidly take up extracellular nutrients such as glucose and acetate and metabolize them into intermediary metabolites which in turn tailor the genetic signaling by shifting epigenetics as well as post-translationally modifying oncogenic proteins in the cytosol.Ac, acetyl-group; Me, methyl-group; K, lysine residues.
